3-Hydroxy-OPC8-CoA (cpd15045) in ModelSEED biochemistry

formula C39H60N7O19P3S, charge -4, mass 1056.0; SMILES CC/C=C\C[C@@H]1C(=O)CC[C@@H]1CCCCCC(O)CC(=O)SCCNC(=O)CCNC(=O)[C@H](O)C(C)(C)COP(=O)([O-])OP(=O)([O-])OC[C@H]1O[C@@H](n2cnc3c(N)ncnc32)[C@H](O)[C@@H]1OP(=O)([O-])[O-]; InChIKey PDDHCVXPABQISO-VKZQHDIOSA-J

KEGG C16329

Consumed in:
- 3-Hydroxy-OPC8-CoA <=> H2O + trans-2-Enoyl-OPC8-CoA (rxn07679, EC 4.2.1.17, 4.2.1.74)
- NAD + 3-Hydroxy-OPC8-CoA <=> NADH + H+ + 3-Oxo-OPC8-CoA (rxn07680, EC 1.1.1.211, 1.1.1.35)